Lysosomal and endocytic pathways are enriched with upregulated proteins or protein ubiquitylation in PC9/GR cells
Integrative Analysis of Proteome and Ubiquitylome Reveals Unique Features of Lysosomal and Endocytic Pathways in Gefitinib‐Resistant Non‐Small Cell Lung Cancer Cells. Wang Li, et al. Proteomics. 2018 Aug;18(15):1700388. PMC6099292, F4

Lysosomal and endocytic pathways are enriched with upregulated proteins or protein ubiquitylation in PC9/GR cells. A) The lysosomal pathway was significantly overpresented with upregulated proteins. B) Lysosomal and endocytosis pathways were significantly overpresented with upregulated protein ubiquitylation in PC9/GR cells. Proteins with upregulated (red), downregulated (dark green), or similar (light green) expression or ubiquitylation (red) in PC9/GR cells are shown.
